# AT1G01630, protein sec fourteen-like protein-20 (Arabidopsis thaliana)

Lipid-related gene in the LIPID MAPS Proteome Database (LMP010939). Gene ID 839231. UniProt Q9LQ96.

Synonyms: T1N6.1; T1N6_1
Similarity: Contains CRAL-TRIO domain.
Similarity: Contains CRAL-TRIO domain. {ECO:0000256 SAAS:SAAS00058760}.
Domains: CRAL-TRIO domain; CRAL/TRIO, N-terminal domain